Reactions and enzymes of one metabolic pathway
- UDP-N-acetylmuramoyl-L-alanyl-D-glutamate-2,6-diaminopimelate ligase (EC 6.3.2.13) [Escherichia coli K-12 murE; Bacillus subtilis subsp. subtilis str. 168 murE]: ATP + UDP-N-acetyl-alpha-D-muramoyl-L-alanyl-D-glutamate + meso-2,6-diaminoheptanedioate = ADP + phosphate + UDP-N-acetyl-alpha-D-muramoyl-L-alanyl-gamma-D-glutamyl-meso-2,6-diaminoheptanedioate
   note: natural substrates
   ids: KEGG R02788; MetaCyc UDP-NACMURALGLDAPLIG-RXN; SABIO-RK 2662; BRENDA BR105,BS369028
- D-alanine-(R)-lactate ligase (EC 6.1.2.1); D-alanine-D-serine ligase (EC 6.3.2.35); D-Alanine-D-alanine ligase (EC 6.3.2.4) [Escherichia coli K-12 ddlA, ddlB; Bacillus subtilis subsp. subtilis str. 168 ddl]: ATP + 2 D-alanine = ADP + phosphate + D-alanyl-D-alanine
   note: natural substrates
   ids: KEGG R01150; MetaCyc DALADALALIG-RXN; SABIO-RK 1391; BRENDA BR120
- UDP-N-acetylmuramate-L-alanine ligase (EC 6.3.2.8) [Escherichia coli K-12 murC; Bacillus subtilis subsp. subtilis str. 168 murC]; murein peptide ligase (EC 6.3.2.B2): ATP + UDP-N-acetyl-alpha-D-muramate + L-alanine = ADP + phosphate + UDP-N-acetyl-alpha-D-muramoyl-L-alanine
   note: natural substrates
   ids: KEGG R03193; MetaCyc UDP-NACMUR-ALA-LIG-RXN; SABIO-RK 3022; BRENDA BR124
- UDP-N-acetylmuramate dehydrogenase (EC 1.3.1.98) [Escherichia coli K-12 murB; Bacillus subtilis subsp. subtilis str. 168 murB]: UDP-N-acetyl-alpha-D-muramate + NADP+ = UDP-N-acetyl-3-O-(1-carboxyvinyl)-alpha-D-glucosamine + NADPH + H+
   note: NAD+ (see R03191); natural substrates
   ids: KEGG R03192; MetaCyc UDPNACETYLMURAMATEDEHYDROG-RXN; SABIO-RK 3021; BRENDA BR29223
- amino-acid racemase (EC 5.1.1.10) [Escherichia coli K-12 ygeA; Bacillus subtilis subsp. subtilis str. 168 racX]; glutamate racemase (EC 5.1.1.3) [Homo sapiens SDSL; Mus musculus Sdsl; Escherichia coli K-12 murI; Bacillus subtilis subsp. subtilis str. 168 racE, yrpC]; arginine racemase (EC 5.1.1.9): L-glutamate = D-glutamate
   note: natural substrates
   ids: KEGG R00260; MetaCyc GLUTRACE-RXN; SABIO-RK 765; BRENDA BR171
- UDP-N-acetylglucosamine 1-carboxyvinyltransferase (EC 2.5.1.7) [Escherichia coli K-12 murA; Bacillus subtilis subsp. subtilis str. 168 murAA, murAB]: phosphoenolpyruvate + UDP-N-acetyl-alpha-D-glucosamine = phosphate + UDP-N-acetyl-3-O-(1-carboxyvinyl)-alpha-D-glucosamine
   note: natural substrates
   ids: KEGG R00660; MetaCyc UDPNACETYLGLUCOSAMENOLPYRTRANS-RXN; SABIO-RK 1042; BRENDA BR47474
- UDP-N-acetylmuramoyl-tripeptide-D-alanyl-D-alanine ligase (EC 6.3.2.10) [Escherichia coli K-12 murF; Bacillus subtilis subsp. subtilis str. 168 murF]: ATP + UDP-N-acetylmuramoyl-L-alanyl-gamma-D-glutamyl-meso-2,6-diaminopimelate + D-Alanyl-D-alanine <=> ADP + Orthophosphate + UDP-N-acetylmuramoyl-L-alanyl-D-glutamyl-6-carboxy-L-lysyl-D-alanyl-D-alanine
   note: natural substrates
   ids: KEGG R04617; MetaCyc UDP-NACMURALGLDAPAALIG-RXN; SABIO-RK 4284
- UDP-N-acetylmuramoyl-L-alanine-D-glutamate ligase (EC 6.3.2.9) [Escherichia coli K-12 murD; Bacillus subtilis subsp. subtilis str. 168 murD]: ATP + UDP-N-acetyl-alpha-D-muramoyl-L-alanine + D-glutamate = ADP + phosphate + UDP-N-acetyl-alpha-D-muramoyl-L-alanyl-D-glutamate
   note: natural substrates
   ids: KEGG R02783; MetaCyc UDP-NACMURALA-GLU-LIG-RXN; SABIO-RK 2659; BRENDA BR125,BS416658
Gene names in square brackets are Swiss-Prot proteins with that EC number.

Pathway: UDP-N-acetylmuramoyl-pentapeptide biosynthesis I (meso-diaminopimelate containing) (MetaCyc pathway; reactions matched in BKMS-react)